Ascorbic Acid (part 4 of 8)
Homo sapiens, Comparative Toxicogenomics Database, MeSH D001205

- [juglone co-treated with Ascorbic Acid] results in decreased activity of GSR protein (PMID 29992683)
- [Quercetin co-treated with Ascorbic Acid] results in decreased expression of GSTA1 mRNA (PMID 17639512)
- GSTM1 affects the susceptibility to Ascorbic Acid deficiency (PMID 19710200)
- GSTM1 gene polymorphism affects the susceptibility to [Ascorbic Acid co-treated with tocotrienol, alpha] (PMID 15668500)
- Ascorbic Acid inhibits the reaction [[lead acetate results in increased abundance of Lead] which results in decreased expression of GSTO1 mRNA] (PMID 31610155)
- Ascorbic Acid inhibits the reaction [sodium arsenite results in decreased expression of GSTP1 protein] (PMID 33388378)
- Ascorbic Acid inhibits the reaction [sodium arsenite results in increased methylation of GSTP1 promoter] (PMID 33388378)
- GSTT1 affects the susceptibility to Ascorbic Acid deficiency (PMID 19710200)
- [Quercetin co-treated with Ascorbic Acid] results in decreased expression of GTF2H1 mRNA (PMID 17639512)
- [Ascorbic Acid co-treated with beta-glycerophosphoric acid co-treated with Dexamethasone] results in decreased expression of H2AX mRNA (PMID 26424790)
- [Ascorbic Acid results in increased reduction of Vitamin K 3] which results in increased phosphorylation of H2AX protein (PMID 19482829)
- [Arsenic Trioxide co-treated with Ascorbic Acid] results in decreased expression of H2BC5 mRNA (PMID 25555879)
- [Arsenic Trioxide co-treated with Ascorbic Acid] results in increased expression of HCFC1 mRNA (PMID 25555879)
- [Ascorbic Acid co-treated with beta-glycerophosphoric acid co-treated with Dexamethasone] results in decreased expression of HELLS mRNA (PMID 26424790)
- [Quercetin co-treated with Ascorbic Acid] results in decreased expression of HEPH mRNA (PMID 17639512)
- Ascorbic Acid inhibits the reaction [chromium hexavalent ion results in increased stability of HIF1A protein] (PMID 17382205)
- Ascorbic Acid inhibits the reaction [cupric chloride results in decreased hydroxylation of HIF1A protein] (PMID 19074761)
- Ascorbic Acid inhibits the reaction [cupric chloride results in increased stability of HIF1A protein] (PMID 19074761)
- Ascorbic Acid inhibits the reaction [manganese chloride results in decreased hydroxylation of HIF1A protein] (PMID 19074761)
- Ascorbic Acid inhibits the reaction [manganese chloride results in increased stability of HIF1A protein] (PMID 19074761)
- Ascorbic Acid inhibits the reaction [nickel sulfate results in decreased hydroxylation of HIF1A protein] (PMID 19074761)
- Ascorbic Acid inhibits the reaction [nickel sulfate results in increased expression of HIF1A protein] (PMID 16288478)
- Ascorbic Acid inhibits the reaction [nickel sulfate results in increased stability of HIF1A protein] (PMID 17382205)
- Ascorbic Acid inhibits the reaction [potassium chromate(VI) results in increased stability of HIF1A protein] (PMID 17382205)
- Ascorbic Acid inhibits the reaction [Quercetin results in increased expression of HIF1A protein] (PMID 17364964)
- Ascorbic Acid inhibits the reaction [sodium arsenite results in decreased hydroxylation of HIF1A protein] (PMID 19074761)
- Ascorbic Acid inhibits the reaction [sodium arsenite results in increased expression of HIF1A protein] (PMID 24188932)
- Ascorbic Acid inhibits the reaction [sodium arsenite results in increased stability of HIF1A protein] (PMID 19074761, 24188932)
- Ascorbic Acid inhibits the reaction [Vanadates results in decreased hydroxylation of HIF1A protein] (PMID 19074761)
- Ascorbic Acid inhibits the reaction [Vanadates results in increased stability of HIF1A protein] (PMID 19074761)
- [benzyloxycarbonylleucyl-leucyl-leucine aldehyde co-treated with Ketoglutaric Acids co-treated with Ascorbic Acid co-treated with ferrous chloride] promotes the reaction [VHL protein binds to HIF1A protein] (PMID 19263519)
- manganese chloride inhibits the reaction [[benzyloxycarbonylleucyl-leucyl-leucine aldehyde co-treated with Ketoglutaric Acids co-treated with Ascorbic Acid co-treated with ferrous chloride] promotes the reaction [VHL protein binds to HIF1A protein]] (PMID 19263519)
- Arsenic Trioxide promotes the reaction [Ascorbic Acid results in decreased expression of HK1 mRNA] (PMID 38160894)
- Arsenic Trioxide promotes the reaction [Ascorbic Acid results in decreased expression of HK1 protein] (PMID 38160894)
- [Ascorbic Acid co-treated with Arsenic Trioxide] results in decreased expression of HK1 protein (PMID 38160894)
- Ascorbic Acid promotes the reaction [Arsenic Trioxide results in decreased expression of HK1 mRNA] (PMID 38160894)
- Ascorbic Acid promotes the reaction [Arsenic Trioxide results in decreased expression of HK1 protein] (PMID 38160894)
- [Tretinoin co-treated with Ascorbic Acid] results in increased expression of HK1 mRNA (PMID 16443354)
- [Ascorbic Acid co-treated with beta-glycerophosphoric acid co-treated with Dexamethasone] results in decreased expression of HMGB1 mRNA (PMID 26424790)
- [Ascorbic Acid co-treated with beta-glycerophosphoric acid co-treated with Dexamethasone] results in decreased expression of HMGB2 mRNA (PMID 26424790)
- Ascorbic Acid inhibits the reaction [benzo(a)pyrene-7,8-dione results in increased expression of HMOX1 protein] (PMID 22053912)
- Ascorbic Acid inhibits the reaction [Cadmium results in increased expression of HMOX1 mRNA] (PMID 30884885)
- Ascorbic Acid inhibits the reaction [HMOX1 protein results in increased expression of SOD2 mRNA] (PMID 10942521)
- Ascorbic Acid inhibits the reaction [Hydrogen Peroxide results in increased expression of HMOX1 protein] (PMID 28285367)
- Ascorbic Acid inhibits the reaction [Resveratrol results in increased expression of HMOX1 mRNA] (PMID 21199573)
- Ascorbic Acid inhibits the reaction [Resveratrol results in increased expression of HMOX1 protein] (PMID 21199573)
- Ascorbic Acid inhibits the reaction [[Vehicle Emissions results in increased abundance of Particulate Matter] which results in increased expression of HMOX1 mRNA] (PMID 32525552)
- Ascorbic Acid promotes the reaction [[lead acetate results in increased abundance of Lead] which results in increased expression of HMOX1 mRNA] (PMID 31610155)
- [Buthionine Sulfoximine co-treated with Ascorbic Acid] promotes the reaction [Copper Sulfate results in increased expression of HMOX1 mRNA] (PMID 19683516)
- [Arsenic Trioxide co-treated with Ascorbic Acid] results in decreased expression of HNRNPA1P7 mRNA (PMID 25555879)
- HP gene polymorphism affects the susceptibility to Ascorbic Acid deficiency (PMID 20926521)
- [Quercetin co-treated with Ascorbic Acid] results in increased expression of HSPA1A mRNA (PMID 17639512)
- Ascorbic Acid inhibits the reaction [Fenretinide results in increased expression of HSPA5 protein] (PMID 17353921)
- [Quercetin co-treated with Ascorbic Acid] results in increased expression of HSPB1 mRNA (PMID 17639512)
- [HTN3 protein modified form co-treated with Copper co-treated with Ascorbic Acid] results in increased abundance of Hydrogen Peroxide (PMID 18975018)
- [Ascorbic Acid co-treated with Lycopene co-treated with alpha-Tocopherol] inhibits the reaction [TNF protein results in increased expression of ICAM1 mRNA] (PMID 25551565)
- Ascorbic Acid inhibits the reaction [2,3,5-trichloro-6-phenyl-(1,4)benzoquinone results in increased expression of ICAM1 protein] (PMID 35349355)
- Ascorbic Acid inhibits the reaction [Hydrogen Peroxide results in increased expression of ICAM1 mRNA] (PMID 25305479)
- Ascorbic Acid inhibits the reaction [Hydrogen Peroxide results in increased expression of ICAM1 protein] (PMID 25305479)
- Ascorbic Acid inhibits the reaction [Norepinephrine results in increased expression of ICAM1 mRNA] (PMID 23114885)
- Ascorbic Acid inhibits the reaction [TNF protein results in increased expression of ICAM1 protein] (PMID 12723939)
- [Quercetin co-treated with Ascorbic Acid] results in increased expression of IER3 mRNA (PMID 17639512)
- [Tretinoin co-treated with Ascorbic Acid] results in decreased expression of IGFBP5 mRNA (PMID 16443354)
- 2-dimethylamino-4,5,6,7-tetrabromo-1H-benzimidazole inhibits the reaction [Ascorbic Acid results in decreased activity of IKZF1 protein] (PMID 17664058)
- 5,6-dichloro-1-beta-D-ribofuranosylbenzimidazole-3',5'-monophosphorothioate inhibits the reaction [Ascorbic Acid results in decreased activity of IKZF1 protein] (PMID 17664058)
- [Ascorbic Acid co-treated with Lycopene co-treated with alpha-Tocopherol] promotes the reaction [TNF protein results in increased expression of and results in increased secretion of IL10 protein] (PMID 25551565)
- Ascorbic Acid promotes the reaction [TNF protein results in increased expression of and results in increased secretion of IL10 protein] (PMID 25551565)
- [Ascorbic Acid co-treated with neohesperidin co-treated with pycnogenols co-treated with Tocopherols co-treated with Hyaluronic Acid] inhibits the reaction [[Air Pollutants results in increased abundance of Vehicle Emissions] which results in increased expression of IL1A mRNA] (PMID 35150043)
- Ascorbic Acid inhibits the reaction [2,3,5-trichloro-6-phenyl-(1,4)benzoquinone results in increased expression of IL1B protein] (PMID 35349355)
- Ascorbic Acid inhibits the reaction [IL1B results in increased chemical synthesis of 8-epi-prostaglandin F2alpha] (PMID 16529823)
- Ascorbic Acid inhibits the reaction [IL1B results in increased chemical synthesis of Dinoprostone] (PMID 16529823)
- Ascorbic Acid promotes the reaction [Aspirin inhibits the reaction [IL1B results in increased chemical synthesis of 8-epi-prostaglandin F2alpha]] (PMID 16529823)
- Ascorbic Acid promotes the reaction [Aspirin inhibits the reaction [IL1B results in increased chemical synthesis of Dinoprostone]] (PMID 16529823)
- IL1B protein inhibits the reaction [[TGFB3 protein co-treated with Ascorbic Acid co-treated with Dexamethasone] results in decreased expression of MMP13 mRNA] (PMID 26526931)
- IL1B protein inhibits the reaction [[TGFB3 protein co-treated with Ascorbic Acid co-treated with Dexamethasone] results in increased expression of SOX9 mRNA] (PMID 26526931)
- IL1B protein results in decreased susceptibility to [TGFB3 protein co-treated with Ascorbic Acid co-treated with Dexamethasone] (PMID 26526931)
- Resveratrol inhibits the reaction [IL1B protein inhibits the reaction [[TGFB3 protein co-treated with Ascorbic Acid co-treated with Dexamethasone] results in increased expression of SOX9 mRNA]] (PMID 26526931)
- [Acetylcysteine co-treated with Ascorbic Acid] inhibits the reaction [Vehicle Emissions results in increased expression of IL6 mRNA] (PMID 32810504)
- [Ascorbic Acid co-treated with neohesperidin co-treated with pycnogenols co-treated with Tocopherols co-treated with Hyaluronic Acid] inhibits the reaction [[Air Pollutants results in increased abundance of Vehicle Emissions] which results in increased expression of IL6 mRNA] (PMID 35150043)
- Ascorbic Acid inhibits the reaction [2,3,5-trichloro-6-phenyl-(1,4)benzoquinone results in increased expression of IL6 protein] (PMID 35349355)
- Ascorbic Acid inhibits the reaction [Hydrogen Peroxide results in increased expression of IL6 mRNA] (PMID 36500241)
- Ascorbic Acid inhibits the reaction [Hydrogen Peroxide results in increased secretion of IL6 protein] (PMID 36500241)
- [Ascorbic Acid co-treated with beta-glycerophosphoric acid co-treated with Dexamethasone co-treated with INS protein] results in increased expression of NR1H3 mRNA (PMID 25932594)
- [Ascorbic Acid co-treated with beta-glycerophosphoric acid co-treated with Dexamethasone co-treated with INS protein] results in increased expression of PLIN1 mRNA (PMID 25932594)
- [Ascorbic Acid co-treated with beta-glycerophosphoric acid co-treated with Dexamethasone co-treated with INS protein] results in increased expression of PPARG mRNA (PMID 25932594)
- [Ascorbic Acid co-treated with beta-glycerophosphoric acid co-treated with Dexamethasone co-treated with INS protein] results in increased expression of SP7 mRNA (PMID 25932594)
- [Ascorbic Acid co-treated with beta-glycerophosphoric acid co-treated with Dexamethasone co-treated with INS protein] results in increased expression of SREBF1 mRNA (PMID 25932594)
- Bexarotene inhibits the reaction [[Ascorbic Acid co-treated with beta-glycerophosphoric acid co-treated with Dexamethasone co-treated with INS protein] results in increased expression of SP7 mRNA] (PMID 25932594)
- Bexarotene promotes the reaction [[Ascorbic Acid co-treated with beta-glycerophosphoric acid co-treated with Dexamethasone co-treated with INS protein] results in increased expression of NR1H3 mRNA] (PMID 25932594)
- Bexarotene promotes the reaction [[Ascorbic Acid co-treated with beta-glycerophosphoric acid co-treated with Dexamethasone co-treated with INS protein] results in increased expression of SREBF1 mRNA] (PMID 25932594)
- [Copper co-treated with Ascorbic Acid] results in increased oxidation of and affects the folding of INS protein (PMID 23403016)
- Rosiglitazone inhibits the reaction [[Ascorbic Acid co-treated with beta-glycerophosphoric acid co-treated with Dexamethasone co-treated with INS protein] results in increased expression of SP7 mRNA] (PMID 25932594)
- Rosiglitazone promotes the reaction [[Ascorbic Acid co-treated with beta-glycerophosphoric acid co-treated with Dexamethasone co-treated with INS protein] results in increased expression of NR1H3 mRNA] (PMID 25932594)
- Rosiglitazone promotes the reaction [[Ascorbic Acid co-treated with beta-glycerophosphoric acid co-treated with Dexamethasone co-treated with INS protein] results in increased expression of SREBF1 mRNA] (PMID 25932594)
- tributyltin inhibits the reaction [[Ascorbic Acid co-treated with beta-glycerophosphoric acid co-treated with Dexamethasone co-treated with INS protein] results in increased expression of SP7 mRNA] (PMID 25932594)
- tributyltin promotes the reaction [[Ascorbic Acid co-treated with beta-glycerophosphoric acid co-treated with Dexamethasone co-treated with INS protein] results in increased expression of NR1H3 mRNA] (PMID 25932594)
- tributyltin promotes the reaction [[Ascorbic Acid co-treated with beta-glycerophosphoric acid co-treated with Dexamethasone co-treated with INS protein] results in increased expression of SREBF1 mRNA] (PMID 25932594)
- Trientine inhibits the reaction [[Copper co-treated with Ascorbic Acid] results in increased oxidation of and affects the folding of INS protein] (PMID 23403016)
- [Tretinoin co-treated with Ascorbic Acid] results in increased expression of KCNB1 mRNA (PMID 16443354)
- Ascorbic Acid inhibits the reaction [nickel chloride results in increased expression of KDM3A mRNA] (PMID 22318714)
- Ascorbic Acid inhibits the reaction [nickel chloride results in increased expression of KDM3A protein] (PMID 22318714)
- Ascorbic Acid inhibits the reaction [Hydrogen Peroxide results in decreased expression of KEAP1 protein] (PMID 28285367)
- Ascorbic Acid inhibits the reaction [[lead acetate results in increased abundance of Lead] which results in increased expression of KEAP1 protein] (PMID 31610155)
- [Quercetin co-treated with Ascorbic Acid] results in increased expression of KIF23 mRNA (PMID 17639512)
- Ascorbic Acid inhibits the reaction [bis(2-hydroxy-2-ethylbutanoato)oxochromate(V) results in increased phosphorylation of LCK protein] (PMID 14572611)
- Ascorbic Acid inhibits the reaction [Potassium Dichromate results in increased phosphorylation of LCK protein] (PMID 14572611)
- Arsenic Trioxide promotes the reaction [Ascorbic Acid results in decreased expression of LDHA mRNA] (PMID 38160894)
- Arsenic Trioxide promotes the reaction [Ascorbic Acid results in decreased expression of LDHA protein] (PMID 38160894)
- [Ascorbic Acid co-treated with alpha-Tocopherol co-treated with ferulic acid] inhibits the reaction [[Ozone co-treated with Oxygen] results in increased secretion of LDHA protein] (PMID 26270818)
- [Ascorbic Acid co-treated with Arsenic Trioxide] results in decreased expression of LDHA protein (PMID 38160894)
- Ascorbic Acid promotes the reaction [Arsenic Trioxide results in decreased expression of LDHA mRNA] (PMID 38160894)
- Ascorbic Acid promotes the reaction [Arsenic Trioxide results in decreased expression of LDHA protein] (PMID 38160894)
- Ascorbic Acid inhibits the reaction [Dactinomycin results in decreased expression of LDLR mRNA] (PMID 32913121)
- SREBF2 protein affects the reaction [Ascorbic Acid results in increased expression of LDLR mRNA] (PMID 32913121)
- SREBF2 protein affects the reaction [Ascorbic Acid results in increased expression of LDLR protein] (PMID 32913121)
- [Quercetin co-treated with Ascorbic Acid] results in increased expression of LGALS1 mRNA (PMID 17639512)
- Ascorbic Acid inhibits the reaction [Benzo(a)pyrene results in decreased methylation of LPAR2 promoter] (PMID 27901495)
- Ascorbic Acid inhibits the reaction [Benzo(a)pyrene results in increased expression of LPAR2 mRNA] (PMID 27901495)
- Ascorbic Acid inhibits the reaction [bis(2-hydroxy-2-ethylbutanoato)oxochromate(V) results in increased phosphorylation of LYN protein] (PMID 14572611)
- Ascorbic Acid inhibits the reaction [Potassium Dichromate results in increased phosphorylation of LYN protein] (PMID 14572611)
- [Quercetin co-treated with Ascorbic Acid] results in increased expression of MAFF mRNA (PMID 17639512)
- [Quercetin co-treated with Ascorbic Acid] results in increased expression of MALT1 mRNA (PMID 17639512)
- Ascorbic Acid inhibits the reaction [Fenretinide results in increased phosphorylation of MAP2K3 protein] (PMID 16407847)
- Ascorbic Acid inhibits the reaction [Fenretinide results in increased phosphorylation of MAP2K6 protein] (PMID 16407847)
- Ascorbic Acid inhibits the reaction [Plant Extracts results in increased phosphorylation of MAP3K5 protein] (PMID 20206247)
- [juglone co-treated with Ascorbic Acid] results in decreased phosphorylation of MAPK1 protein (PMID 29992683)
- Ascorbic Acid inhibits the reaction [Fenretinide results in increased phosphorylation of MAPK14 protein] (PMID 16407847)
- [juglone co-treated with Ascorbic Acid] results in decreased phosphorylation of MAPK3 protein (PMID 29992683)
- [Ascorbic Acid co-treated with Eosine I Bluish] results in increased phosphorylation of MAPK8 protein (PMID 24488945)
- Ascorbic Acid inhibits the reaction [Plant Extracts results in increased phosphorylation of MAPK8 protein] (PMID 20206247)
- [Ascorbic Acid co-treated with Eosine I Bluish] results in increased phosphorylation of MAPK9 protein (PMID 24488945)
- Ascorbic Acid inhibits the reaction [Plant Extracts results in increased phosphorylation of MAPK9 protein] (PMID 20206247)
- [Quercetin co-treated with Ascorbic Acid] results in increased expression of MCM4 mRNA (PMID 17639512)
- [Quercetin co-treated with Ascorbic Acid] results in decreased expression of MEP1A mRNA (PMID 17639512)
- Ascorbic Acid inhibits the reaction [Estradiol results in increased expression of MIR93 mRNA] (PMID 23492819)
- Arsenic Trioxide promotes the reaction [Ascorbic Acid results in decreased expression of MKI67 protein] (PMID 38160894)
- Ascorbic Acid promotes the reaction [Arsenic Trioxide results in decreased expression of MKI67 protein] (PMID 38160894)
- [Quercetin co-treated with Ascorbic Acid] results in increased expression of MKI67 mRNA (PMID 17639512)
- Ascorbic Acid promotes the reaction [MLH1 gene mutant form results in decreased susceptibility to chromium hexavalent ion] (PMID 15831465)
- MLH1 protein promotes the reaction [Ascorbic Acid results in increased susceptibility to chromium hexavalent ion] (PMID 17301063)
- MLH1 protein results in increased susceptibility to [chromium hexavalent ion co-treated with Ascorbic Acid] (PMID 17169990)
- Ascorbic Acid inhibits the reaction [Tobacco Smoke Pollution results in increased expression of MMP1 mRNA] (PMID 10836612)
- [TGFB3 protein co-treated with Ascorbic Acid co-treated with Dexamethasone] results in decreased expression of MMP13 mRNA (PMID 26526931)
- [juglone co-treated with Ascorbic Acid] affects the expression of MMP2 mRNA (PMID 29992683)
- [Quercetin co-treated with Ascorbic Acid] results in increased expression of MMP7 mRNA (PMID 17639512)
- [juglone co-treated with Ascorbic Acid] results in decreased expression of MMP9 mRNA (PMID 29992683)
- Ascorbic Acid inhibits the reaction [[MPO protein co-treated with Hydrogen Peroxide] results in increased oxidation of Albuterol] (PMID 19462961)
- Ascorbic Acid inhibits the reaction [[MPO protein co-treated with Hydrogen Peroxide] results in increased oxidation of Fenoterol] (PMID 19462961)
- MSH2 protein promotes the reaction [Ascorbic Acid results in increased susceptibility to chromium hexavalent ion] (PMID 17301063)
- MSH2 protein results in increased susceptibility to [chromium hexavalent ion co-treated with Ascorbic Acid] (PMID 17169990)
- [Quercetin co-treated with Ascorbic Acid] results in decreased expression of MST1 mRNA (PMID 17639512)
- [Quercetin co-treated with Ascorbic Acid] results in decreased expression of MST1L mRNA (PMID 17639512)
- [[MT3 protein binds to Zinc] which co-treated with Ascorbic Acid] inhibits the reaction [Copper results in increased chemical synthesis of Hydroxyl Radical] (PMID 17389590)
- [Quercetin co-treated with Ascorbic Acid] results in increased expression of MYBL2 mRNA (PMID 17639512)
- [Quercetin co-treated with Ascorbic Acid] results in decreased expression of MYO1A mRNA (PMID 17639512)
- Ascorbic Acid inhibits the reaction [nickel sulfate results in increased expression of NDRG1 protein] (PMID 16288478)
- [Ascorbic Acid co-treated with alpha-Tocopherol co-treated with ferulic acid] promotes the reaction [[Ozone co-treated with Oxygen] results in increased localization of NFE2L2 protein] (PMID 26270818)
- Ascorbic Acid inhibits the reaction [Estradiol results in decreased expression of NFE2L2 mRNA] (PMID 23492819, 25130429)
- Ascorbic Acid inhibits the reaction [Estradiol results in decreased expression of NFE2L2 protein] (PMID 23492819, 25130429)
- Ascorbic Acid inhibits the reaction [Hydrogen Peroxide results in increased phosphorylation of NFE2L2 protein] (PMID 28285367)
- Ascorbic Acid inhibits the reaction [Resveratrol results in increased activity of NFE2L2 promoter] (PMID 21199573)
- Ascorbic Acid promotes the reaction [[lead acetate results in increased abundance of Lead] which results in increased expression of NFE2L2 mRNA] (PMID 31610155)
- [lead acetate results in increased abundance of Lead] inhibits the reaction [Ascorbic Acid results in increased expression of NFE2L2 protein] (PMID 31610155)
- [Ascorbic Acid co-treated with ferrous sulfate] results in increased activity of NFKB1 protein (PMID 17879260)
- Ascorbic Acid inhibits the reaction [Norepinephrine affects the localization of NFKB1 protein] (PMID 23114885)
- [Hyaluronic Acid co-treated with Chondroitin Sulfates] inhibits the reaction [[Ascorbic Acid co-treated with ferrous sulfate] results in increased activity of NFKB1 protein] (PMID 17879260)
- [Ascorbic Acid co-treated with ferrous sulfate] results in decreased expression of NFKBIA protein (PMID 17879260)
- [Ascorbic Acid co-treated with Lycopene co-treated with alpha-Tocopherol] inhibits the reaction [TNF protein results in increased expression of NFKBIA mRNA] (PMID 25551565)
- Ascorbic Acid inhibits the reaction [Hydrogen Peroxide results in increased degradation of NFKBIA protein] (PMID 25305479)
- Ascorbic Acid inhibits the reaction [TNF protein results in increased expression of NFKBIA mRNA] (PMID 25551565)
- [Hyaluronic Acid co-treated with Chondroitin Sulfates] inhibits the reaction [[Ascorbic Acid co-treated with ferrous sulfate] results in decreased expression of NFKBIA protein] (PMID 17879260)
- [Tretinoin co-treated with Ascorbic Acid] results in decreased expression of NFYA mRNA (PMID 16443354)
- [Tretinoin co-treated with Ascorbic Acid] results in decreased expression of NINJ1 mRNA (PMID 16443354)
- Ascorbic Acid inhibits the reaction [nitrofen results in decreased expression of NKX2-1 mRNA] (PMID 15083329)
- Ascorbic Acid inhibits the reaction [nitrofen results in decreased expression of NKX2-1 protein] (PMID 15083329)
- [Tretinoin co-treated with Ascorbic Acid] results in decreased expression of NME1 mRNA (PMID 16443354)
- Ascorbic Acid inhibits the reaction [Aspirin results in increased expression of NOS2 protein] (PMID 17218764)
- [Isosorbide Dinitrate co-treated with Ascorbic Acid] affects the expression of NOS3 mRNA (PMID 15719745)
- Ascorbic Acid inhibits the reaction [Hydrogen Peroxide results in increased expression of NOX4 mRNA] (PMID 25305479)
- Ascorbic Acid inhibits the reaction [Hydrogen Peroxide results in increased expression of NOX4 protein] (PMID 25305479)
- Ascorbic Acid inhibits the reaction [Estradiol results in decreased expression of NQO1 mRNA] (PMID 25130429)
- Ascorbic Acid inhibits the reaction [Estradiol results in decreased expression of NQO1 protein] (PMID 25130429)
- Ascorbic Acid inhibits the reaction [[lead acetate results in increased abundance of Lead] which results in decreased expression of NQO1 mRNA] (PMID 31610155)
- Ascorbic Acid inhibits the reaction [[Vehicle Emissions results in increased abundance of Particulate Matter] which results in increased expression of NQO1 mRNA] (PMID 32525552)
- [Tretinoin co-treated with Ascorbic Acid] results in increased expression of NR3C1 mRNA (PMID 16443354)
- [Tretinoin co-treated with Ascorbic Acid] results in increased expression of NR4A3 mRNA (PMID 16443354)
- [Ascorbic Acid co-treated with beta-glycerophosphoric acid co-treated with Dexamethasone] results in decreased expression of NSD2 mRNA (PMID 26424790)
- [Arsenic Trioxide co-treated with Ascorbic Acid] results in decreased expression of OGFOD1 mRNA (PMID 25555879)
- Ascorbic Acid inhibits the reaction [sodium arsenite results in decreased expression of OGG1 protein] (PMID 33388378)
- Ascorbic Acid inhibits the reaction [sodium arsenite results in increased methylation of OGG1 promoter] (PMID 33388378)
- [Quercetin co-treated with Ascorbic Acid] results in increased expression of OLR1 mRNA (PMID 17639512)
- [Tretinoin co-treated with Ascorbic Acid] results in decreased expression of OS9 mRNA (PMID 16443354)
- [Ketoglutaric Acids co-treated with Ascorbic Acid co-treated with ferrous chloride] results in increased activity of P4HTM protein (PMID 19263519)
- [Arsenic Trioxide co-treated with Ascorbic Acid] results in decreased expression of PAPSS1 mRNA (PMID 25555879)
- Ascorbic Acid inhibits the reaction [Fenretinide results in increased cleavage of PARP1 protein] (PMID 16407847)
- Ascorbic Acid inhibits the reaction [Oleanolic Acid results in increased cleavage of PARP1 protein] (PMID 22678527)
- Ascorbic Acid promotes the reaction [chromium hexavalent ion results in increased cleavage of PARP1 protein] (PMID 17301063)
- [juglone co-treated with Ascorbic Acid] results in increased degradation of PARP1 protein (PMID 29992683)
- Ascorbic Acid inhibits the reaction [Fenretinide results in increased expression of PDIA3 mRNA] (PMID 17353921)
- Ascorbic Acid inhibits the reaction [Fenretinide results in increased expression of PDIA3 protein] (PMID 17353921)
- [Arsenic Trioxide co-treated with Ascorbic Acid] results in increased expression of PFAS mRNA (PMID 25555879)
- [arsenic trichloride co-treated with Ascorbic Acid] results in decreased expression of PFKM mRNA (PMID 38160894)
